Ortholog: potassium voltage-gated channel Isk-related subfamily E member 2
KEGG ortholog K04896
Symbol: KCNE2

Pathways
- Gastric acid secretion (map04971)

Diseases
- Long QT syndrome (H00720)
- Atrial fibrillation (H00731)

Functional classification
- KEGG Orthology (KO) > Brite Hierarchies > Protein families: signaling and cellular processes > Ion channels
- Ion channels > Voltage-gated cation channels > Potassium channel, voltage-gated (Kv)

Genes in model organisms
- Homo sapiens (human): KCNE2
- Mus musculus (house mouse): Kcne2
- Rattus norvegicus (rat): Kcne2

Cross-references
- GO: 0005249
- TC: 8.A.10.2

References
- Abbott GW et al. MiRP1 forms IKr potassium channels with HERG and is associated with cardiac arrhythmia. Cell 97:175-87 (1999) doi:10.1016/S0092-8674(00)80728-X
